EC 1.5.98.3: coenzyme F420:methanophenazine dehydrogenase

Other names: F420H2 dehydrogenase
Class: Oxidoreductases (EC 1.-.-.-) > Acting on the CH-NH group of donors (EC 1.5.-.-) > With other, known, acceptors (EC 1.5.98.-)
Reaction catalysed:
- methanophenazine + reduced coenzyme F420-(gamma-L-Glu)(n) = dihydromethanophenazine + oxidized coenzyme F420-(gamma-L-Glu)(n) + H(+)
Rhea reactions: methanophenazine + reduced coenzyme F420-(gamma-L-Glu)(n) = dihydromethanophenazine + oxidized coenzyme F420-(gamma-L-Glu)(n) + H(+) (RHEA:54752)
Comments:
- The enzyme, found in some methanogenic archaea, is responsible for the reoxidation of coenzyme F420, which is reduced during methanogenesis, and for the reduction of methanophenazine to dihydromethanophenazine, which is required by EC 1.8.98.1.
- The enzyme is membrane-bound, and is coupled to proton translocation across the cytoplasmic membrane, generating a proton motive force that is used for ATP generation.
Cofactors recorded on its proteins: [4Fe-4S] cluster (3), FAD (2), [2Fe-2S] cluster (1)

Swiss-Prot proteins (15 in 3 organisms):
- Methanosarcina acetivorans (strain ATCC 35395 / DSM 2834 / JCM 12185 / C2A): fpoH (Q8TQP1)
- Methanosarcina barkeri (strain Fusaro / DSM 804): fpoH (Q466B1)
- Methanosarcina mazei (strain ATCC BAA-159 / DSM 3647 / Goe1 / Go1 / JCM 11833 / OCM 88) (Methanosarcina frisia): fpoA (Q8PU58), fpoB (F1SVH7), fpoC (F1SVL1), fpoD (F1SVE4), fpoF (Q8PZ67), fpoH (Q8PU59), fpoI (Q8PU60), fpoJ (Q8PU61), fpoK (F1SVE0), fpoL (F1SVK0), fpoM (F1SVH9), fpoN (F1SVL2), fpoO (F1SVE1)
